ethirimol
Mus musculus, Comparative Toxicogenomics Database, MeSH C007643

Interactions in context:
- 3-(6-isobutyl-9-methoxy-1,4-dioxo-1,2,3,4,6,7,12,12a-octahydropyrazino(1',2'-1,6)pyrido(3,4-b)indol-3-yl)propionic acid tert-butyl ester inhibits the reaction [ABCG2 protein results in increased transport of ethirimol] (PMID 37011773)
- ABCG2 protein results in increased transport of ethirimol (PMID 37011773)
